# mt-tRNA modifications

Organism: Mus musculus
Source: MitoCarta3.0 (Rath et al. 2021, PMID:33174596)

Members (21):
- Gtpbp3 (GTP binding protein 3): (matrix)
- Trmt5 (TRM5 tRNA methyltransferase 5): (matrix)
- Cdk5rap1 (CDK5 regulatory subunit associated protein 1): (matrix)
- Qtrt1 (queuine tRNA-ribosyltransferase catalytic subunit 1): (matrix)
- Trit1 (tRNA isopentenyltransferase 1): (matrix)
- Osgepl1 (O-sialoglycoprotein endopeptidase-like 1): (matrix)
- Pus1 (pseudouridine synthase 1): (matrix)
- Trmt10c (tRNA methyltransferase 10C, mitochondrial RNase P subunit): (matrix)
- Trmt1 (tRNA methyltransferase 1): (matrix)
- Yrdc (yrdC domain containing (E.coli)): (matrix)
- Trmt2b (TRM2 tRNA methyltransferase 2B): (matrix)
- Dus2 (dihydrouridine synthase 2): (matrix)
- Alkbh1 (alkB homolog 1, histone H2A dioxygenase): (matrix)
- Trmu (tRNA 5-methylaminomethyl-2-thiouridylate methyltransferase): (matrix)
- Rpusd4 (RNA pseudouridylate synthase domain containing 4): (matrix)
- Mto1 (mitochondrial tRNA translation optimization 1): (matrix)
- Nsun2 (NOL1/NOP2/Sun domain family member 2): (matrix)
- Trnt1 (tRNA nucleotidyl transferase, CCA-adding, 1): (matrix)
- Hsd17b10 (hydroxysteroid (17-beta) dehydrogenase 10): (matrix)
- Nsun3 (NOL1/NOP2/Sun domain family member 3): (matrix)
- Thg1l (tRNA-histidine guanylyltransferase 1-like (S. cerevisiae)): (matrix)

Parent terms: is a mtRNA metabolism
